plumbagin biosynthesis

Source: MetaCyc pathway diagram

Processes:
1. O2 + 5 malonyl-CoA + 8 H+ + acetyl-CoA + 3 NADPH => 6 CO2 + 3 NADP+ + 4 H2O + 1,8-dihydroxy-3-methylnaphthalene + 6 coenzyme A
   catalysed by: α pyrone polyketide synthase
2. 1,8-dihydroxy-3-methylnaphthalene => plumbagin

Identifier: PWY-6314
